Alyref: innate immunity interactions
Curated in InnateDB. Organism: Mus musculus.

Eed interacts with Alyref (physical association). coimmunoprecipitation, stem cell, embryo, PMID 24457600; affinity chromatography technology, PMID 24457600